Curated chemical-gene interactions, Comparative Toxicogenomics Database
Organism: Homo sapiens

The compound results in decreased activity of protein:
- DIO2 (PMID 26004626)

The compound binds to protein:
- THRB (PMID 31566444)

The compound results in increased activity of protein:
- THRB (PMID 21543282)

Interactions in context:
- [Aurothioglucose results in decreased activity of DIO1 protein] which affects the metabolism of the compound (PMID 25962824)
- DIO1 protein results in increased metabolism of the compound (PMID 21565810)
- [DIO1 protein results in increased metabolism of the compound] which results in increased abundance of 3,3'-diiodothyronine (PMID 21565810)
- [Genistein results in decreased activity of DIO1 protein] which affects the metabolism of the compound (PMID 25962824)
- Iodoacetates inhibits the reaction [[DIO1 protein results in increased metabolism of the compound] which results in increased abundance of 3,3'-diiodothyronine] (PMID 21565810)
- [Propylthiouracil results in decreased activity of DIO1 protein] which affects the metabolism of the compound (PMID 25962824)
- [xanthohumol results in decreased activity of DIO1 protein] which affects the metabolism of the compound (PMID 25962824)
- benzyloxycarbonylleucyl-leucyl-leucine aldehyde inhibits the reaction [the compound results in decreased activity of DIO2 protein] (PMID 26004626)
- Cycloheximide promotes the reaction [benzyloxycarbonylleucyl-leucyl-leucine aldehyde inhibits the reaction [the compound results in decreased activity of DIO2 protein]] (PMID 26004626)
- the compound promotes the reaction [THRA protein binds to NCOA2 protein] (PMID 31566444)
- the compound promotes the reaction [THRB protein binds to NCOA2 protein] (PMID 31566444)
- the compound inhibits the reaction [SULT1A1 protein results in increased sulfation of 4-nitrophenol] (PMID 15531517)
- the compound inhibits the reaction [SULT1A3 protein results in increased sulfation of Dopamine] (PMID 15531517)

Effects on cell and tissue processes:
- [decabromobiphenyl ether affects thyroid hormone metabolic process] which results in decreased secretion of the compound, in Trophoblasts, Cell Line, Tumor (PMID 34166751)

Compound: Triiodothyronine, Reverse (MeSH D014285)
